RHEA:15601: 3-(aryl)acryloyl-CoA:(R)-3-(aryl)lactate CoA-transferase

Enzyme classification: EC 2.8.3.17, 3-(aryl)acryloyl-CoA:(R)-3-(aryl)lactate CoA-transferase
Equation: (E)-cinnamoyl-CoA + (R)-3-phenyllactate = (R)-3-phenyllactoyl-CoA + (E)-cinnamate
Left side:
- (E)-cinnamoyl-CoA [(E)-cinnamoyl-CoA(4−)]: CHEBI:57252; formula C30H38N7O17P3S, charge -4; SMILES CC(C)(COP(=O)([O-])OP(=O)([O-])OC[C@H]1O[C@@H](n2cnc3c(N)ncnc32)[C@H](O)[C@@H]1OP(=O)([O-])[O-])[C@@H](O)C(=O)NCCC(=O)NCCSC(=O)/C=C/c1ccccc1
- (R)-3-phenyllactate: CHEBI:11009; formula C9H9O3, charge -1; SMILES O=C([O-])[C@H](O)Cc1ccccc1
Right side:
- (R)-3-phenyllactoyl-CoA [(R)-phenyllactoyl-CoA(4−)]: CHEBI:57254; formula C30H40N7O18P3S, charge -4; SMILES CC(C)(COP(=O)([O-])OP(=O)([O-])OC[C@H]1O[C@@H](n2cnc3c(N)ncnc32)[C@H](O)[C@@H]1OP(=O)([O-])[O-])[C@@H](O)C(=O)NCCC(=O)NCCSC(=O)[C@H](O)Cc1ccccc1
- (E)-cinnamate [trans-cinnamate]: CHEBI:15669; formula C9H7O2, charge -1; SMILES O=C([O-])/C=C/c1ccccc1
Reaction SMILES (left to right): CC(C)(COP(=O)([O-])OP(=O)([O-])OC[C@H]1O[C@@H](N2C=NC3=C2N=CN=C3N)[C@H](O)[C@@H]1OP(=O)([O-])[O-])[C@@H](O)C(=O)NCCC(=O)NCCSC(=O)/C=C/C1=CC=CC=C1.O=C([O-])[C@H](O)CC1=CC=CC=C1>>CC(C)(COP(=O)([O-])OP(=O)([O-])OC[C@H]1O[C@@H](N2C=NC3=C2N=CN=C3N)[C@H](O)[C@@H]1OP(=O)([O-])[O-])[C@@H](O)C(=O)NCCC(=O)NCCSC(=O)[C@H](O)CC1=CC=CC=C1.O=C([O-])/C=C/C1=CC=CC=C1
Status: approved, chemically balanced.
Gene Ontology function: GO:0043785 cinnamoyl-CoA:phenyllactate CoA-transferase activity
Cross-references: MetaCyc 2.8.3.17-RXN; KEGG R07796

Enzymes curated in Swiss-Prot (1 proteins, 1 organisms):
- Clostridium sporogenes: fldA, Cinnamoyl-CoA:phenyllactate CoA-transferase (Q93AM1; experimental; PMID:10849007, PMID:11967068)

Literature: PMID:10849007, PMID:29168502
